MNXR101823: Beta-N-acetylhexosaminidase, lysosomal

Reaction: N-acetyl-D-glucosamine (MNXM1105935) + Keratan sulfate II (core 2-linked), degradation product 5 (MNXM6304) = Keratan sulfate II (core 2-linked), degradation product 4 (MNXM12001) + H2O (WATER)
Not balanced or not checked.
Compounds:
- N-acetyl-D-glucosamine (MNXM1105935; chebi:506227), C8H15NO6, charge 0, SMILES CC(=O)N[C@H]1C(O)O[C@H](CO)[C@@H](O)[C@@H]1O
- Keratan sulfate II (core 2-linked), degradation product 5 (MNXM6304; biggM:ksii_core2_deg5)
- Keratan sulfate II (core 2-linked), degradation product 4 (MNXM12001; biggM:ksii_core2_deg4)
- H2O (WATER; mnx:WATER), H2O, charge 0, SMILES [H]O[H]

The same reaction in each source database:
- BiGG NACHEX23ly (Beta-N-acetylhexosaminidase, lysosomal): N-Acetyl-D-glucosamine + Keratan sulfate II (core 2-linked), degradation product 5 = H2O H2O + Keratan sulfate II (core 2-linked), degradation product 4
